Organism: Homo sapiens

Complexes listed under this subunit:
1. [this subunit] x2 [PDB; PDB:8pks, PDB:7k2i, PDB:7q8r, PDB:7q6q, PDB:8ehv, PDB:7q6s, PDB:8pkw, PDB:8x34]

Subunit: KEAP1